A compound

Properties
  Formula: C20H32O
  Exact mass: 288.2453
  Mol weight: 288.47

Reactions
  Neoabietadiene <=> this compound (R06353, EC 1.14.13.-)
  this compound <=> Neoabietal (R06356, EC 1.14.13.-)

Pathways
  Diterpenoid biosynthesis (map00904)
  Biosynthesis of secondary metabolites (map01110)

Classification
  Lipids > PR  Prenol lipids > PR01 Isoprenoids > PR0104 C20 isoprenoids (diterpenes) > PR010405 Abietane diterpenoids

The compound described above: Neoabietinol
KEGG compound C11884
Also called: Neoabietol

Cross-references
  CAS: 640-42-6
  PubChem: 14046
  ChEBI: 29654
  J-GLOBAL: J428.787H
